Pathway: L-tryptophan biosynthesis
Organism: Prochlorococcus marinus (strain SARG / CCMP1375 / SS120)

Class: Amino-acid biosynthesis

Sub-pathway: L-tryptophan from chorismate
Step 2 of 5: Anthranilate phosphoribosyltransferase, gene trpD (Pro_0744), UniProt Q7VCJ6, EC 2.4.2.18
  N-(5-phospho-beta-D-ribosyl)anthranilate + diphosphate = 5-phospho-alpha-D-ribose 1-diphosphate + anthranilate [RHEA:11768]
  Cofactors: Mg(2+)
  Function: Catalyzes the transfer of the phosphoribosyl group of 5-phosphorylribose-1-pyrophosphate (PRPP) to anthranilate to yield N-(5'-phosphoribosyl)-anthranilate (PRA).
  Evidence for the pathway: by sequence model
Step 4 of 5: Indole-3-glycerol phosphate synthase, gene trpC (Pro_1371), UniProt Q7VAT3, EC 4.1.1.48
  1-(2-carboxyphenylamino)-1-deoxy-D-ribulose 5-phosphate + H(+) = (1S,2R)-1-C-(indol-3-yl)glycerol 3-phosphate + CO2 + H2O [RHEA:23476]
  Evidence for the pathway: by sequence model
Step 5 of 5: Tryptophan synthase alpha chain, gene trpA (Pro_0574), UniProt Q7VD15, EC 4.2.1.20
  (1S,2R)-1-C-(indol-3-yl)glycerol 3-phosphate + L-serine = D-glyceraldehyde 3-phosphate + L-tryptophan + H2O [RHEA:10532]
  Function: The alpha subunit is responsible for the aldol cleavage of indoleglycerol phosphate to indole and glyceraldehyde 3-phosphate.
  Evidence for the pathway: by sequence model
Step 5 of 5: Tryptophan synthase beta chain, gene trpB (Pro_0188), UniProt Q7VE26, EC 4.2.1.20
  (1S,2R)-1-C-(indol-3-yl)glycerol 3-phosphate + L-serine = D-glyceraldehyde 3-phosphate + L-tryptophan + H2O [RHEA:10532]
  Cofactors: pyridoxal 5'-phosphate
  Function: The beta subunit is responsible for the synthesis of L-tryptophan from indole and L-serine.
  Evidence for the pathway: by sequence model
